Candidate Homo sapiens genes, from OCR of the figure and alias matching: E2F4, E2F5, CDK4, CDK6

Caption: a | In the nuclei of non-proliferating cells, RB remains hypophosphorylated and forms RB–E2F repressor complexes to inhibit the expression of genes that promote S phase entry. Hypophosphorylated RB also directly binds to and inhibits the activity of E2F activators (E2F1–E2F3). RB is inactivated in most types of human cancer and this occurs through the direct mutation of RB1, located on the long arm of chromosome 13 (13q14.3), or through a disruption in the regulatory components of the RB–E2F pathway. For instance, CCND1 is overexpressed or amplified in cancer, an event that leads to deregulated E2F function by activating cyclin-dependent kinase 4 (CDK4) and CDK6 and by stimulating RB hyperphosphorylation. CDK4 and CDK6 are also overexpressed, amplified and mutated in cancers,,, leading to the loss of RB function. Many types of tumours exhibit decreased expression or mutations of CDK inhibitors, such as INK4A, p21 and p27, which normally antagonize RB phosphorylation,,. In human cancer, it is the prevailing view that the inactivation of RB leads to the disassembly of RB–E2F co-repressor complexes, lifting the repression of genes that are necessary for progression through the cell cycle. Furthermore, the dissociation of hyperphosphorylated RB from E2F activators leads to the inappropriate accumulation of free E2F1, E2F2 and E2F3 with unmasked transactivation domains, resulting in additional transactivation of these genes. b | Amplification of the genomic locus 6p22 harbouring E2F3 is detected in more than 50% of cases of retinoblastoma,,, as well as in bladder tumours that have complete loss of RB function–. RB1 is mutated in more than 90% of small-cell lung cancer cases, many of which also exhibit overexpression of E2F1 or E2F3 (). The inactivation of RB in these cancers leads to increased proliferation of tumour cells as a result of deregulated E2F function and increased expression of classic E2F target genes. The additional increase in the level of E2F activators might contribute to the activation of genes important for tumour initiation or progression that function independently of cell cycle control. CoA, co-activator; CoR, co-repressor.
Paper: Emerging roles of E2Fs in cancer: an exit from cell cycle control. Hui-Zi Chen, et al. Nat Rev Cancer. ;9(11):785-797. PMC3616489, F3
Pathway figure: Emerging roles of E2Fs in cancer: an exit from cell cycle control
